SSX1: innate immunity interactions
Curated in InnateDB. Organism: Homo sapiens.

- CDH1 physically interacts with SSX1 (physical interaction). chromatin immunoprecipitation assays, kidney cell line, PMID 16849535
- SSX1 physically interacts with SNAI1 (physical interaction). anti tag coimmunoprecipitation, kidney cell line, PMID 16849535